biflorin
Homo sapiens, Comparative Toxicogenomics Database, MeSH C522781

Biflorin affects the expression of mRNA:
- BRAF, MELK, MGMT, RAD54L, TYMS (PMID 27079618)

Effects on cell and tissue processes:
- biflorin results in increased apoptotic DNA fragmentation, in Skin, Cell Line, Tumor (PMID 27079618)
- biflorin results in increased apoptotic process, in Skin, Cell Line, Tumor (PMID 27079618)
- biflorin results in increased cellular response to DNA damage stimulus, in Skin, Cell Line, Tumor (PMID 27079618)
